A KEGG BRITE hierarchy (part 5 of 11)

Ion channels
      D02991 Articaine hydrochloride (JAN/USP)
      D08490 Ropivacaine (INN)
      D04048 Ropivacaine hydrochloride (USP)
      D08116 Levobupivacaine (INN)
      D01287 Levobupivacaine hydrochloride (JAN/USAN)
      D00110 Cocaine (USP)
      D02182 Cocaine hydrochloride (JP19/USP)
      D00512 Phenytoin (JP19/USP/INN)
      D02103 Phenytoin sodium (USP)
      D00375 Mephenytoin (USP/INN)
      D07993 Fosphenytoin (INN)
      D02096 Fosphenytoin sodium (USP)
      D07595 Fosphenytoin sodium hydrate (JAN)
      D00252 Carbamazepine (JP19/USP/INN)
      D00533 Oxcarbazepine (JAN/USP/INN)
      D05775 Rufinamide (JAN/USP/INN)
      D09215 Eslicarbazepine (USAN/INN)
      D09612 Eslicarbazepine acetate (USAN)
      D00354 Lamotrigine (JAN/USP/INN)
      D00537 Topiramate (JAN/USP/INN)
      D00538 Zonisamide (JP19/USP/INN)
      D07299 Lacosamide (JAN/USAN/INN)
      D11150 Cenobamate (JAN/USAN/INN)
      D08448 Proxymetacaine (INN)
      D02098 Proparacaine hydrochloride (USP)
      D01519 Ethyl piperidinoacetylaminobenzoate (JAN)
      D01554 Pilsicainide hydrochloride hydrate (JP19)
      D01785 Pirmenol hydrochloride hydrate (JAN)
      D01967 p-Butylaminobenzoyldiethylaminoethyl hydrochloride (USAN)
      D02762 Actisomide (USAN/INN)
      D04521 Indecainide hydrochloride (USAN)
      D05708 Recainam hydrochloride (USAN)
      D05709 Recainam tosylate (USAN)
      D06203 Transcainide (USAN/INN)
      D06517 Pirmenol hydrochloride (USAN)
      D08377 Pilsicainide (INN)
      D08394 Pirmenol (INN)
      D09833 Levosemotiadil fumarate (JAN)
      D11155 Eleclazine (USAN/INN)
      D12616 Bliretrigine (JAN/INN)
      D12860 Suzetrigine (USAN/INN)
    SCN11A [HSA:11280] [KO:K04843]
      D08458 Quinidine (BAN)
      D00642 Quinidine gluconate (USP)
      D00643 Quinidine polygalacturonate
      D02272 Quinidine sulfate (USP)
      D08459 Quinidine phenylethylbarbiturate
      D08421 Procainamide (INN)
      D00477 Procainamide hydrochloride (JP19/USP)
      D00303 Disopyramide (JP19/USAN/INN)
      D00637 Disopyramide phosphate (JAN/USP)
      D01041 Sparteine (INN)
      D02239 Sparteine sulfate (JAN/USAN)
      D00199 Ajmaline (JP19)
      D04774 Lorajmine hydrochloride (USAN)
      D00358 Lidocaine (JP19/USP/INN)
      D02086 Lidocaine hydrochloride (JAN/USP)
      D08127 Lidocaine hydrochloride monohydrate
      D08215 Mexiletine (INN)
      D00639 Mexiletine hydrochloride (JP19/USP)
      D06172 Tocainide (USAN/INN)
      D02088 Tocainide hydrochloride (USP)
      D02969 Aprindine (USAN/INN)
      D01326 Aprindine hydrochloride (JP19/USAN)
      D08435 Propafenone (INN)
      D00640 Propafenone hydrochloride (JP19/USP)
      D07962 Flecainide (INN)
      D00638 Flecainide acetate (JP19/USP)
      D07894 Encainide (INN)
      D03991 Encainide hydrochloride (USAN)
      D02910 Amiodarone (USAN/INN)
      D00636 Amiodarone hydrochloride (JP19/USP)
      D03492 Cifenline (USAN)
      D01455 Cifenline succinate (USAN)
      D00551 Tetracaine (USP/INN)
      D00741 Tetracaine hydrochloride (JP19/USP)
      D00552 Benzocaine (USP/INN)
      D00733 Dibucaine (USP)
      D02220 Dibucaine hydrochloride (JP19/USP)
      D08422 Procaine (INN)
      D00740 Procaine hydrochloride (JP19/USP)
      D01152 Oxethazaine (JP19/USAN)
      D08311 Oxetacaine hydrochloride
      D08407 Pramocaine (INN)
      D00739 Pramoxine hydrochloride (USP)
      D02456 Aminobenzoic acid (USP)
      D02906 Aminobenzoate potassium (USP)
      D02907 Aminobenzoate sodium (USP)
      D08319 Oxybuprocaine (INN)
      D01768 Benoxinate hydrochloride (USP)
      D07678 Chloroprocaine (INN)
      D00732 Chloroprocaine hydrochloride (USP)
      D07552 Bupivacaine (USAN/INN)
      D01450 Bupivacaine hydrochloride (USP)
      D08181 Mepivacaine (INN)
      D00738 Mepivacaine hydrochloride (JP19/USP)
      D00553 Prilocaine (USP/INN)
      D01243 Prilocaine hydrochloride (USP)
      D07468 Articaine (INN)
      D02991 Articaine hydrochloride (JAN/USP)
      D08490 Ropivacaine (INN)
      D04048 Ropivacaine hydrochloride (USP)
      D08116 Levobupivacaine (INN)
      D01287 Levobupivacaine hydrochloride (JAN/USAN)
      D00110 Cocaine (USP)
      D02182 Cocaine hydrochloride (JP19/USP)
      D00512 Phenytoin (JP19/USP/INN)
      D02103 Phenytoin sodium (USP)
      D00375 Mephenytoin (USP/INN)
      D07993 Fosphenytoin (INN)
      D02096 Fosphenytoin sodium (USP)
      D07595 Fosphenytoin sodium hydrate (JAN)
      D00252 Carbamazepine (JP19/USP/INN)
      D00533 Oxcarbazepine (JAN/USP/INN)
      D05775 Rufinamide (JAN/USP/INN)
      D09215 Eslicarbazepine (USAN/INN)
      D09612 Eslicarbazepine acetate (USAN)
      D00354 Lamotrigine (JAN/USP/INN)
      D00537 Topiramate (JAN/USP/INN)
      D00538 Zonisamide (JP19/USP/INN)
      D11150 Cenobamate (JAN/USAN/INN)
      D08448 Proxymetacaine (INN)
      D02098 Proparacaine hydrochloride (USP)
      D01519 Ethyl piperidinoacetylaminobenzoate (JAN)
      D01554 Pilsicainide hydrochloride hydrate (JP19)
      D01785 Pirmenol hydrochloride hydrate (JAN)
      D01967 p-Butylaminobenzoyldiethylaminoethyl hydrochloride (USAN)
      D02762 Actisomide (USAN/INN)
      D04521 Indecainide hydrochloride (USAN)
      D05708 Recainam hydrochloride (USAN)
      D05709 Recainam tosylate (USAN)
      D06203 Transcainide (USAN/INN)
      D06517 Pirmenol hydrochloride (USAN)
      D08377 Pilsicainide (INN)
      D08394 Pirmenol (INN)
      D09833 Levosemotiadil fumarate (JAN)
      D11155 Eleclazine (USAN/INN)
      D12616 Bliretrigine (JAN/INN)
  Calcium channels
    CACNA1-T [HSA:8911 8912 8913] [KO:K04856 K04855 K04854]
      D08217 Mibefradil (INN)
      D05024 Mibefradil dihydrochloride (USAN)
      D07520 Bepridil (INN)
      D00631 Bepridil hydrochloride (USAN)
      D00539 Ethosuximide (JP19/USP/INN)
      D00404 Methsuximide (USP)
      D00399 Valproic acid (USP)
      D00304 Divalproex sodium (USP)
      D00710 Valproate sodium (USAN)
      D08667 Calcium valproate
      D00538 Zonisamide (JP19/USP/INN)
      D02630 Penfluridol (USAN/INN)
      D07971 Flunarizine (INN)
      D01303 Flunarizine hydrochloride (JAN/USAN)
      D02633 Lomerizine hydrochloride (JAN)
      D12061 Suvecaltamide (USAN)
      D12062 Suvecaltamide hydrocloride (USAN)
      D12819 Ulixacaltamide (USAN/INN)
      D12820 Ulixacaltamide hydrochloride (USAN)
    CACNA1-L [HSA:775 776 778 779] [KO:K04850 K04851 K04853 K04857]
      D02537 Dronedarone (INN)
      D03914 Dronedarone hydrochloride (USP)
      D07845 Diltiazem (INN)
      D00616 Diltiazem hydrochloride (JP19/USP)
      D03830 Diltiazem malate (USAN)
      D01369 Bevantolol hydrochloride (JAN/USAN)
      D07450 Amlodipine (USP/INN)
      D00615 Amlodipine besylate (USP)
      D02914 Amlodipine maleate (USAN)
      D11881 Amlodipine benzoate
      D00319 Felodipine (JP19/USP/INN)
      D00349 Isradipine (USP/INN)
      D08270 Nicardipine (INN)
      D00617 Nicardipine hydrochloride (JP19/USAN)
      D00437 Nifedipine (JP19/USP/INN)
      D00438 Nimodipine (USP/INN)
      D00618 Nisoldipine (JAN/USAN/INN)
      D00629 Nitrendipine (JP19/USAN/INN)
      D04657 Lacidipine (USAN/INN)
      D01908 Nilvadipine (JP19/USAN/INN)
      D08155 Manidipine (INN)
      D01553 Manidipine hydrochloride (JP19)
      D07494 Barnidipine (INN)
      D01104 Barnidipine hydrochloride (JAN)
      D08111 Lercanidipine (INN)
      D01849 Lercanidipine hydrochloride (JAN/USAN)
      D01173 Cilnidipine (JP19/INN)
      D07509 Benidipine (INN)
      D02045 Benidipine hydrochloride (JP19)
      D08892 Clevidipine (USAN/INN)
      D08941 Levamlodipine malate (USAN)
      D11723 Levamlodipine maleate (USAN)
      D08217 Mibefradil (INN)
      D05024 Mibefradil dihydrochloride (USAN)
      D02356 Verapamil (USAN/INN)
      D00619 Verapamil hydrochloride (JP19/USP)
      D08009 Gallopamil (INN)
      D01969 Gallopamil hydrochloride (JAN)
      D10932 Etripamil (USAN/INN)
      D07185 Fendiline (INN)
      D07943 Fendiline hydrochloride
      D07520 Bepridil (INN)
      D00631 Bepridil hydrochloride (USAN)
      D08340 Perhexiline (INN)
      D05442 Perhexiline maleate (USAN)
      D08441 Propiverine (INN)
      D01007 Propiverine hydrochloride (JP19)
      D00495 Paramethadione (INN)
      D00537 Topiramate (JAN/USP/INN)
      D01145 Azelnidipine (JP19/INN)
      D01151 Lemildipine (JAN/INN)
      D01171 Monatepil maleate (JAN/USAN)
      D01562 Aranidipine (JAN/INN)
      D01604 Efonidipine hydrochloride ethanolate (JAN)
      D01933 Vatanidipine hydrochloride (JAN)
      D03067 Belfosdil (USAN/INN)
      D03536 Clentiazem maleate (JAN/USAN)
      D03655 Darodipine (USAN/INN)
      D04193 Flordipine (USAN/INN)
      D04260 Fostedil (USAN/INN)
      D06129 Tiapamil hydrochloride (USAN)
      D07886 Efonidipine (INN)
      D09789 Kirenidipine hydrochloride (JAN)
      D09833 Levosemotiadil fumarate (JAN)
      D11102 Tamolarizine hydrochloride (JAN)
    CACNA1B [HSA:774] [KO:K04849]
      D01173 Cilnidipine (JP19/INN)
      D06363 Ziconotide (USAN/INN)
      D08686 Ziconotide acetate
    CACNA1S [HSA:779] [KO:K04857]
      D07094 Pinaverium bromide (INN)
    CACNA2D [HSA:781 9254 55799 93589] [KO:K04858 K04859 K04860 K04861]
      D00332 Gabapentin (JAN/USP/INN)
      D09539 Gabapentin enacarbil (JAN/USAN/INN)
      D02716 Pregabalin (JP19/USAN/INN)
    CACNA2D1 [HSA:781] [KO:K04858]
      D11203 Mirogabalin (USAN/INN)
      D10790 Mirogabalin besylate (USAN)
    CACNA2D2 [HSA:9254] [KO:K04859]
      D11203 Mirogabalin (USAN/INN)
      D10790 Mirogabalin besylate (USAN)
    CACNA1G [HSA:8913] [KO:K04854]
      D12867 Ismidenon (USAN)
      D12910 Apinocaltamide (USAN/INN)
    CACNA1H [HSA:8912] [KO:K04855]
      D12910 Apinocaltamide (USAN/INN)
    CACNA1I [HSA:8911] [KO:K04856]
      D12910 Apinocaltamide (USAN/INN)
  Potassium channels
    KCNA [HSA:3736 3737 3738 3739 3741 3742 3743 3744] [KO:K04874 K04875 K04876 K04877 K04878 K04879 K04880 K04881]
      D10228 Amifampridine (USAN/INN)
      D10689 Amifampridine phosphate (JAN/USAN)
      D04127 Dalfampridine (USAN)
    KCNA1 [HSA:3736] [KO:K04874]
      D06652 Tedisamil (USAN)
      D06653 Tedisamil sesquifumarate (USAN)
    KCNA5 [HSA:3741] [KO:K04878]
      D06665 Vernakalant hydrochloride (USAN)
      D07520 Bepridil (INN)
      D00631 Bepridil hydrochloride (USAN)
    KCNB [HSA:3745 9312] [KO:K04885 K04886]
      D10228 Amifampridine (USAN/INN)
      D10689 Amifampridine phosphate (JAN/USAN)
      D04127 Dalfampridine (USAN)
    KCNC [HSA:3746 3747 3748 3749] [KO:K04887 K04888 K04889 K04890]
      D10228 Amifampridine (USAN/INN)
      D10689 Amifampridine phosphate (JAN/USAN)
      D04127 Dalfampridine (USAN)
    KCND [HSA:3750 3751 3752] [KO:K04891 K04892 K04893]
      D10228 Amifampridine (USAN/INN)
      D10689 Amifampridine phosphate (JAN/USAN)
      D04127 Dalfampridine (USAN)
      D00730 Butamben (USP)
      D03547 Clofilium phosphate (USAN/INN)
    KCND3 [HSA:3752] [KO:K04893]
      D02910 Amiodarone (USAN/INN)
      D00636 Amiodarone hydrochloride (JP19/USP)
      D02537 Dronedarone (INN)
      D03914 Dronedarone hydrochloride (USP)
      D06665 Vernakalant hydrochloride (USAN)
      D07520 Bepridil (INN)
      D00631 Bepridil hydrochloride (USAN)
      D01856 Nifekalant hydrochloride (JAN)
    KCNH1 [HSA:3756] [KO:K04904]
      D03547 Clofilium phosphate (USAN/INN)
    KCNH2 [HSA:3757] [KO:K04905]
      D02910 Amiodarone (USAN/INN)
      D00636 Amiodarone hydrochloride (JP19/USP)
      D00647 Dofetilide (JAN/USP/INN)
      D08060 Ibutilide (INN)
      D00648 Ibutilide fumarate (USP)
      D02537 Dronedarone (INN)
      D03914 Dronedarone hydrochloride (USP)
      D08525 Sotalol (INN)
      D01026 Sotalol hydrochloride (JAN/USP)
      D07520 Bepridil (INN)
      D00631 Bepridil hydrochloride (USAN)
      D00110 Cocaine (USP)
      D02182 Cocaine hydrochloride (JP19/USP)
      D00521 Terfenadine (JAN/USAN/INN)
      D01856 Nifekalant hydrochloride (JAN)
      D03037 Azimilide dihydrochloride (USAN)
      D03547 Clofilium phosphate (USAN/INN)
      D03732 Dexsotalol hydrochloride (USAN)
      D04955 Sematilide hydrochloride (USAN)
      D06206 Trecetilide fumarate (USAN)
      D09757 Terikalant (INN)
      D09758 Ambasilide (INN)
      D09759 Trecetilide (INN)
    KCNQ [HSA:3784 3785 3786 9132 56479] [KO:K04926 K04927 K04928 K04929 K04930]
      D09569 Ezogabine (USAN)
      D04192 Flindokalner (USAN/INN)
    KCNQ1 [HSA:3784] [KO:K04926]
      D02910 Amiodarone (USAN/INN)
      D00636 Amiodarone hydrochloride (JP19/USP)
      D02537 Dronedarone (INN)
      D03914 Dronedarone hydrochloride (USP)
      D07520 Bepridil (INN)
      D00631 Bepridil hydrochloride (USAN)
      D03037 Azimilide dihydrochloride (USAN)
      D09757 Terikalant (INN)
      D09758 Ambasilide (INN)
    KCNQ2 [HSA:3785] [KO:K04927]
      D12890 Azetukalner (USAN/INN)
      D13061 Opakalim (USAN)
    KCNQ3 [HSA:3786] [KO:K04928]
      D12890 Azetukalner (USAN/INN)
      D13061 Opakalim (USAN)
    KCNMB1 [HSA:3779] [KO:K04937]
      D04192 Flindokalner (USAN/INN)
    KCNN4 [HSA:3783] [KO:K04945]
      D06640 Senicapoc (USAN)
    KCNT2 (SLICK) [HSA:343450] [KO:K04947]
      D03547 Clofilium phosphate (USAN/INN)
  Inward rectifier channels (Kir)
    KCNJ1 [HSA:3758] [KO:K04995]
      D01603 Bethanidine sulfate (JAN/USAN)
    KCNJ3 [HSA:3760] [KO:K04997]
      D02910 Amiodarone (USAN/INN)
      D00636 Amiodarone hydrochloride (JP19/USP)
      D02537 Dronedarone (INN)
      D03914 Dronedarone hydrochloride (USP)
      D07520 Bepridil (INN)
      D00631 Bepridil hydrochloride (USAN)
    KCNJ5 [HSA:3762] [KO:K04999]
      D02910 Amiodarone (USAN/INN)
      D00636 Amiodarone hydrochloride (JP19/USP)
      D02537 Dronedarone (INN)
      D03914 Dronedarone hydrochloride (USP)
      D07520 Bepridil (INN)
      D00631 Bepridil hydrochloride (USAN)
    KCNJ8 [HSA:3764] [KO:K05001]
      D02910 Amiodarone (USAN/INN)
      D00636 Amiodarone hydrochloride (JP19/USP)
      D07520 Bepridil (INN)
      D00631 Bepridil hydrochloride (USAN)
    KCNJ11 [HSA:3767] [KO:K05004]
      D02910 Amiodarone (USAN/INN)
      D00636 Amiodarone hydrochloride (JP19/USP)
      D03914 Dronedarone hydrochloride (USP)
      D07520 Bepridil (INN)
      D00631 Bepridil hydrochloride (USAN)
    KCNJ12 [HSA:3768] [KO:K05005]
      D02910 Amiodarone (USAN/INN)
      D00636 Amiodarone hydrochloride (JP19/USP)
      D07520 Bepridil (INN)
      D00631 Bepridil hydrochloride (USAN)
      D01856 Nifekalant hydrochloride (JAN)
      D09757 Terikalant (INN)
  Ryanodine receptors (RYR)
    RYR [HSA:6261 6262 6263] [KO:K04961 K04962 K04963]
      D10304 Aladorian (USAN/INN)
      D10305 Aladorian sodium (USAN)
      D13172 Surlorian (USAN/INN)
      D13173 Surlorian fumarate (USAN)
  Transient receptor potential channels
    TRPA1 [HSA:8989] [KO:K04984]
      D00064 l-Menthol (JP19)
      D04849 dl-Menthol (JP19)
      D04918 Menthol (USP)
    TRPC5 [HSA:7224] [KO:K04968]
      D01705 Clemizole hydrochloride (JAN/USAN)
      D02013 Clemizole undecylate (JAN)
      D13060 Clemizole (USAN/INN)
    TRPM8 [HSA:79054] [KO:K04983]
      D00064 l-Menthol (JP19)
      D04849 dl-Menthol (JP19)
      D04918 Menthol (USP)
      D13125 Acoltremon (USAN/INN)
    TRPV1 [HSA:7442] [KO:K05222]
      D00250 Capsaicin (JAN/USP)
      D06388 Zucapsaicin (USAN/INN)
      D05249 Olvanil (USAN)
      D08282 Nonivamide (INN)
      D10370 Mavatrep (USAN)
      D12841 Motugivatrep (JAN/INN)
Other ion channels
  Chloride channel
    CLCN1 [HSA:1180] [KO:K05010]
      D13283 Ignaseclant (USAN)
    CLCN2 [HSA:1181] [KO:K05011]
      D04790 Lubiprostone (JAN/USAN/INN)
    CLCA [HSA:1179 9635 22802] [KO:K05027 K05028 K05030]
      D03605 Crofelemer (USAN)
      D08275 Niflumic acid (INN)
  Calcium channel
    ORAI1 [HSA:84876] [KO:K16056]
      D13009 Zegocractin (USAN/INN)
  Hyperpolarization-activated ion channel
    HCN [HSA:348980 610 57657 10021] [KO:K04954 K04955 K04956 K04957]
      D07165 Ivabradine (USAN/INN)
      D08095 Ivabradine hydrochloride (JAN/USAN)

Nuclear receptors
Thyroid hormone like receptors
  Thyroid hormone receptor (THR)
    NR1A (THR) [HSA:7067 7068] [KO:K05547 K08362]
      D03750 Dextrothyroxine sodium (USAN)
      D07214 Tiratricol (USAN/INN)
      D11113 Levothyroxine sodium (INN)
      D01010 Levothyroxine sodium (USP)
      D01011 Liothyronine sodium (JP19/USP)
      D01012 Dried thyroid (JP19)
      D06482 Thyroid (USP)
      D08125 Levothyroxine (BAN)
      D08128 Liothyronine (INN)
      D08129 Liothyronine hydrochloride
    NR1A2 (THRB) [HSA:7068] [KO:K08362]
      D11602 Resmetirom (USAN/INN)
      D09381 Sobetirome (USAN)
      D13273 Elunetirom (USAN/INN)
  Retinoic acid receptor (RAR)
    NR1B (RAR) [HSA:5914 5915 5916] [KO:K08527 K08528 K08529]
      D06543 Vitamin A (USP)
      D00164 Retinol palmitate (JP19)
      D01621 Retinol acetate (JP19)
      D08477 Retinol propionate
      D01132 Tazarotene (JAN/USAN/INN)
      D00316 Etretinate (JAN/USAN/INN)
      D02754 Acitretin (USP/INN)
      D00094 Tretinoin (JAN/USP/INN)
      D01516 Tretinoin tocoferil (JAN)
      D00348 Isotretinoin (JAN/USP)
      D04636 Isotretinoin anisatil (USAN)
      D02815 Alitretinoin (USAN)
      D04162 Fenretinide (USAN/INN)
    NR1B1 (RARA) [HSA:5914] [KO:K08527]
      D01418 Tamibarotene (JAN/USAN/INN)
    NR1B2 (RARB) [HSA:5915] [KO:K08528]
      D01112 Adapalene (JAN/USP/INN)
    NR1B3 (RARG) [HSA:5916] [KO:K08529]
      D01112 Adapalene (JAN/USP/INN)
      D11225 Trifarotene (USAN/INN)
      D09365 Palovarotene (JAN/USAN/INN)
    PML-RARA [HSA:5371 5914] [KO:K10054 K08527]
      D00094 Tretinoin (JAN/USP/INN)
      D02106 Arsenic trioxide (JP19/USAN)
  Peroxisome proliferator-activated receptor (PPAR)
    NR1C (PPAR) [HSA:5465 5467 5468] [KO:K07294 K04504 K08530]
      D06647 Sodelglitazar (USAN)
      D09350 Indeglitazar (USAN)
      D12614 Trisdecanoin (JAN/INN)
      D13044 Saroglitazar (USAN/INN)
      D13045 Saroglitazar magnesium (USAN)
      D13335 Lanifibranor (USAN/INN)
    NR1C1 (PPARA) [HSA:5465] [KO:K07294]
      D11208 Elafibranor (USAN)
      D12484 Carfloglitazar (INN)
      D00279 Clofibrate (JP19/USP/INN)
      D01208 Aluminum clofibrate (JAN/INN)
      D07724 Magnesium clofibrate (INN)
      D01366 Bezafibrate (JP19/USAN/INN)
      D00334 Gemfibrozil (JAN/USP/INN)
      D00565 Fenofibrate (JP19/USP/INN)
      D03521 Ciprofibrate (USAN/INN)
      D07187 Etofibrate (INN)
      D08890 Choline fenofibrate (USAN/INN)
      D10711 Pemafibrate (JAN)
      D01274 Tesaglitazar (JAN/USAN/INN)
      D05091 Muraglitazar (USAN/INN)
      D05397 Peliglitazar (USAN)
      D06102 Theofibrate (USAN)
      D08845 Aleglitazar (USAN)
      D08949 Naveglitazar (USAN/INN)
      D11579 Fenofibric acid
    NR1C3 (PPARG) [HSA:5468] [KO:K08530]
      D11256 Seladelpar (USAN/INN)
      D11257 Seladelpar lysine (USAN)
      D00395 Troglitazone (JAN/USAN/INN)
      D08491 Rosiglitazone (INN)
      D00596 Rosiglitazone maleate (JAN/USP)
      D08378 Pioglitazone (INN)
      D00945 Pioglitazone hydrochloride (JP19/USP)
      D11923 Lobeglitazone (INN)
      D12484 Carfloglitazar (INN)
      D11603 Leriglitazone (USAN/INN)
      D11604 Leriglitazone hydrochloride (USAN)
      D01274 Tesaglitazar (JAN/USAN/INN)
      D01971 Reglitazar (JAN/INN)
      D03493 Ciglitazone (USAN/INN)
      D03653 Darglitazone sodium (USAN)
      D03941 Edaglitazone sodium (USAN)
      D03996 Englitazone sodium (USAN)
      D04132 Farglitazar (USAN/INN)
      D04411 Halofenate (USAN/INN)
      D05030 Mifobate (USAN/INN)
      D05091 Muraglitazar (USAN/INN)
      D05150 Netoglitazone (USAN/INN)
      D05397 Peliglitazar (USAN)
      D05739 Rivoglitazone (USAN/INN)
      D08845 Aleglitazar (USAN)
      D09579 Arhalofenate (USAN/INN)
      D12242 Bocidelpar (USAN)
      D12243 Bocidelpar sulfate (USAN)
      D12644 Mavodelpar (USAN/INN)
      D12645 Mavodelpar sodium (USAN)
  RAR-related orphan receptor
    NR1F3 (RORC) [HSA:6097] [KO:K08534]
      D12274 Cedirogant (USAN/INN)
  Liver X receptor like receptor
    NR1H2 (LXRB) [HSA:7376] [KO:K08535]
      D12298 Abequolixron (USAN/INN)
      D12299 Abequolixron zinc (USAN)
    NR1H3 (LXRA) [HSA:10062] [KO:K08536]
      D12298 Abequolixron (USAN/INN)
      D12299 Abequolixron zinc (USAN)
    NR1H4 (FXR) [HSA:9971] [KO:K08537]
      D00163 Chenodiol (USAN)
      D00734 Ursodiol (USP)
      D10699 Cholic acid (JAN/USAN)
      D09360 Obeticholic acid (JAN/USAN/INN)
      D13241 Norucholic acid (INN)
      D08277 Turofexorate isopropyl (USAN/INN)
      D11548 Tropifexor (USAN)
  Vitamin D3 like receptor
    NR1I1 (VDR) [HSA:7421] [KO:K08539]
      D00187 Ergocalciferol (JP19/USP)
      D00299 Dihydrotachysterol (JAN/USP/INN)
      D01518 Alfacalcidol (JAN/INN)
      D00129 Calcitriol (JAN/USP/INN)
      D00188 Cholecalciferol (JP19/USP)
      D00122 Calcifediol (USP/INN)
      D01125 Calcipotriene (USP)
      D10198 Calcipotriol hydrate (JAN)
      D08554 Tacalcitol (INN)
      D01472 Tacalcitol hydrate (JP19)
      D00930 Paricalcitol (JAN/USP/INN)
      D01009 Doxercalciferol (USAN/INN)
      D00628 Secalciferol (JAN/USAN/INN)
      D01098 Maxacalcitol (JAN/USAN/INN)
      D01662 Falecalcitriol (JAN/INN)
      D03930 Ecalcidene (USAN/INN)
      D07578 Eldecalcitol (JAN/INN)
      D08868 Becocalcidiol (USAN/INN)
      D10565 Pefcalcitol (JAN/USAN/INN)
Hepatocyte nuclear factor 4 like receptors
  Retinoid X receptor (RXR)
    NR2B (RXR) [HSA:6256 6257 6258] [KO:K08524 K08525 K08526]
      D00316 Etretinate (JAN/USAN/INN)
      D02754 Acitretin (USP/INN)
      D02815 Alitretinoin (USAN)
      D03106 Bexarotene (JAN/USAN/INN)
    NR2B2 (RXRB) [HSA:6257] [KO:K08525]
      D01132 Tazarotene (JAN/USAN/INN)
      D01112 Adapalene (JAN/USP/INN)
    NR2B3 (RXRG) [HSA:6258] [KO:K08526]
      D01112 Adapalene (JAN/USP/INN)
Estrogen like receptors
  Estrogen receptor
    NR3A (ESR) [HSA:2099 2100] [KO:K08550 K08551]
      D08409 Prasterone (USAN/INN)
      D01616 Sodium prasterone sulfate hydrate (JP19)
      D00105 Estradiol (JAN/USP/INN)
      D01413 Estradiol valerate (JAN/USP/INN)
      D01617 Estradiol dipropionate (JAN)
      D01953 Estradiol benzoate (JP19/USP)
      D04061 Estradiol acetate (USAN)
      D04063 Estradiol cypionate (USP)
      D04064 Estradiol enanthate (USAN)
      D04065 Estradiol undecylate (USAN/INN)
      D07918 Estradiol hemihydrate
      D07919 Estradiol 17 beta-hemisuccinate
      D00185 Estriol (JP19/USP)
      D01986 Estriol tripropionate (JAN)
      D01989 Estriol diacetate benzoate (JAN)
      D07920 Estriol succinate
      D07921 Estriol sodium succinate (BAN)
      D00269 Chlorotrianisene (INN)
      D00067 Estrone (JAN/USP/INN)
      D00312 Estrone sodium sulfate
      D00948 Estropipate (USP)
      D07221 Promestriene (INN)
      D11513 Estetrol (USAN)
      D11514 Estetrol (JAN/USAN)
      D00898 Dienestrol (USP/INN)
      D00577 Diethylstilbestrol (USP/INN)
      D00946 Diethylstilbestrol diphosphate (USP)
      D07826 Hexestrol diphosphate sodium
      D07726 Clomifene (INN)
      D00962 Clomiphene citrate (USP)
      D08465 Raloxifene (INN)
      D02217 Raloxifene hydrochloride (JAN/USP)
      D10606 Raloxifene hydrochloride hydrate (JAN)
      D03062 Bazedoxifene acetate (JAN/USAN)
      D04672 Lasofoxifene tartrate (JAN/USAN)
      D08301 Ormeloxifene (INN)
      D08559 Tamoxifen (INN)
      D00966 Tamoxifen citrate (JP19/USP)
      D08620 Toremifene (INN)
      D00967 Toremifene citrate (JAN/USAN)
      D01161 Fulvestrant (JAN/USP/INN)
      D11829 Fluoroestradiol F18
      D00575 Mestranol (JP19/USP/INN)
      D01265 Epitiostanol (JAN/INN)
      D01602 Mepitiostane (JP19/INN)
      D01641 Hexestrol (JAN/INN)
      D01853 Miproxifene phosphate (JAN)
      D02018 Hexestrol diacetate (JAN)
      D02758 Acolbifene hydrochloride (USAN)
      D02993 Arzoxifene hydrochloride (USAN)
      D03551 Clometherone (USAN/INN)
      D03911 Droloxifene (USAN/INN)
      D03912 Droloxifene citrate (USAN)
      D04041 Equilin (USP)
      D04071 Estrogens, esterified (USP)
      D04496 Idoxifene (USAN/INN)
      D05106 Nafoxidine hydrochloride (USAN)
      D05192 Nitromifene citrate (USAN)
      D06245 Trioxifene mesylate (USAN)
      D06551 Afimoxifene (USAN/INN)
      D07121 Alfatradiol (INN)
      D07783 Delmadinone (INN)
      D08910 Enclomiphene (USAN)
      D09834 Levormeloxifene fumarate (JAN)
      D10008 Fispemifene (USAN/INN)
      D10876 Enclomiphene citrate (USAN)
      D11264 Brilanestrant (USAN/INN)
    NR3A1 (ESR1) [HSA:2099] [KO:K08550]
      D04104 Etonogestrel (USAN/INN)
      D02367 Desogestrel (USAN/INN)
      D00554 Ethinyl estradiol (USP)
      D07928 Ethinylestradiol propanesulfonate
      D01639 Tibolone (JAN/USAN/INN)
      D07939 Etynodiol (INN)
      D01294 Ethynodiol diacetate (JAN/USP)
      D00289 Danazol (JP19/USP/INN)
      D08958 Ospemifene (INN/USAN/BAN)
      D07434 Polyestradiol phosphate (INN)
      D11671 Elacestrant (USAN/INN)
      D12049 Camizestrant (JAN/USAN)
      D00576 Quinestrol (USAN/INN)
      D11961 Giredestrant (USAN/INN)
      D12145 Amcenestrant (JAN/USAN/INN)
      D12216 Imlunestrant (USAN)
      D12217 Imlunestrant tosylate (USAN)
      D12628 Vepdegestrant (JAN/USAN/INN)
      D12827 Palazestrant (USAN/INN)
      D12943 Giredestrant tartrate (JAN/USAN)
    NR3A1* (ESR1) [HSA_VAR:2099v2] [HSA:2099] [KO:K08550]
      D11672 Elacestrant hydrochloride (USAN)
    NR3A2 (ESR2) [HSA:2100] [KO:K08551]
      D06631 Prinaberel (USAN/INN)
      D09899 Erteberel (USAN/INN)
  3-Ketosteroid receptor
    NR3C1 (GR) [HSA:2908] [KO:K05771]
      D00385 Triamcinolone (JP19/USP/INN)
      D00983 Triamcinolone acetonide (JP19/USP)
      D00984 Triamcinolone diacetate (JAN/USP)
      D00985 Triamcinolone hexacetonide (USP/INN)
      D06216 Triamcinolone acetonide sodium phosphate (USAN)
      D00292 Dexamethasone (JP19/USP/INN)
      D00975 Dexamethasone sodium phosphate (JAN/USP)
      D01510 Dexamethasone metasulfobenzoate sodium (JAN)
      D01615 Dexamethasone palmitate (JAN)
      D01632 Dexamethasone dipropionate (USAN)
      D01948 Dexamethasone valerate (JAN)
      D02174 Dexamethasone acetate (JAN/USP)
      D02591 Dexamethasone acefurate (USAN/INN)
      D02592 Dexamethasone beloxil (USAN)
      D07073 Dexamethasone cipecilate (JAN/INN)
      D07796 Dexamethasone 21-acetate
      D07797 Dexamethasone isonicotinate
      D07798 Dexamethasone sodium hemisulfate
      D07799 Dexamethasone 21-tebutate
      D07800 Dexamethasone 21-valerate
      D07801 Dexamethasone phenylpropionate
      D07802 Dexamethasone phosphate
      D00088 Hydrocortisone (JP19/USP/INN)
      D00165 Hydrocortisone acetate (JP19/USP)
      D00976 Hydrocortisone cypionate
      D00977 Hydrocortisone sodium phosphate (JP19/USP)
      D00978 Hydrocortisone sodium succinate (JP19/USP)
      D01442 Hydrocortisone succinate (JP19)
      D01619 Hydrocortisone butyrate (JP19/USP)
      D01886 Hydrocortisone probutate (USAN)
      D02288 Hydrocortisone valerate (USP)
      D04467 Hydrocortisone hemisuccinate (USP)
      D06876 Hydrocortisone aceponate (INN)
      D09796 Hydrocortisone caproate (JAN)
      D00472 Prednisolone (JP19/USP/INN)
      D00980 Prednisolone acetate (JP19/USP/INN)
      D00981 Prednisolone sodium phosphate (JP19/USP)
      D00982 Prednisolone tebutate (JAN/USP)
      D01239 Prednisolone sodium succinate (JP19/USP)
      D01998 Prednisolone farnesylate (JAN)
      D02156 Prednisolone hemisuccinate (USP)
      D03301 Prednisolone valerate acetate (JAN)
      D08412 Prednisolone pivalate
      D08413 Prednisolone sodium metazoate (USAN)
      D08414 Prednisolone 21-(sodium tetrahydrophthalate)
      D08415 Prednisolone steaglate (BAN)
      D00473 Prednisone (USP)
      D08416 Prednisone acetate
      D00244 Betamethasone (JP19/USP/INN)
      D00972 Betamethasone sodium phosphate (JP19/USP)
      D01357 Betamethasone valerate (JP19/USP)
      D01402 Betamethasone acetate (JAN/USP)
      D01637 Betamethasone dipropionate (JP19/USP)
      D02032 Betamethasone butyrate propionate (JAN)
      D02286 Betamethasone benzoate (USP)
      D08610 Tixocortol (INN)
      D06171 Tixocortol pivalate (USAN)
      D00246 Budesonide (JP19/USP/INN)
      D07495 Beclometasone (INN)
      D00689 Beclomethasone dipropionate (USP)
      D11572 Beclomethasone dipropionate monohydrate
      D01367 Fluorometholone (JP19/USP/INN)
      D04221 Fluorometholone acetate (USP)
      D04218 Fluocortolone (USAN/INN)
      D04219 Fluocortolone caproate (USAN)
      D07973 Fluocortolone 21-pivalate
      D01825 Fluocinolone acetonide (JP19/USP/INN)
      D00325 Fluocinonide (JP19/USP/INN)
      D00407 Methylprednisolone (JP19/USP/INN)
      D00751 Methylprednisolone sodium succinate (JAN/USP)
      D00979 Methylprednisolone acetate (JAN/USP)
      D05000 Methylprednisolone hemisuccinate (USP)
      D05001 Methylprednisolone sodium phosphate (USAN)
      D05002 Methylprednisolone suleptanate (USAN/INN)
      D07203 Methylprednisolone aceponate (INN)
      D07717 Clobetasone (INN)
      D01273 Clobetasone butyrate (JAN/USAN)
      D04208 Flumethasone (USAN)
      D01464 Flumethasone pivalate (USP)
      D07972 Fluocortin (INN)
      D04217 Fluocortin butyl (USAN)
      D07201 Fluprednidene (INN)
      D07980 Fluprednidene acetate
      D03696 Desonide (USP/INN)
      D07116 Alclometasone (INN)
      D01820 Alclometasone dipropionate (JAN/USP)
      D07719 Clocortolone (INN)
      D02287 Clocortolone pivalate (USP)
      D03541 Clocortolone acetate (USAN)
      D04201 Flucloronide (USAN)
      D03697 Desoximetasone (USP/INN)
      D03812 Diflucortolone (USAN)
      D01764 Diflucortolone valerate (JP19)
      D03813 Diflucortolone pivalate (USAN)
      D00328 Flurandrenolide (USP)
      D07827 Diflorasone (INN)
      D01327 Diflorasone diacetate (JP19/USP)
      D01387 Amcinonide (JAN/USP/INN)
      D07202 Halometasone (INN)
      D08227 Mometasone (INN)
      D00690 Mometasone furoate (JAN/USP)
      D03325 Mometasone furoate hydrate (JAN)
      D07981 Fluticasone (INN)
      D01708 Fluticasone propionate (JAN/USP)
      D06315 Fluticasone furoate (JAN/USAN/INN)
      D05601 Prednicarbate (USP/INN)
      D01266 Difluprednate (JAN/USAN/INN)
      D08660 Ulobetasol (INN)
      D04409 Halobetasol propionate (USP)
      D07715 Clobetasol (INN)
      D01272 Clobetasol propionate (JP19/USP)
      D01308 Halcinonide (JAN/USP/INN)
      D00585 Mifepristone (JAN/USAN/INN)
      D07464 Paramethasone (INN)
      D01229 Paramethasone acetate (JAN/USAN)
      D07749 Cortisone (INN)
      D00973 Cortisone acetate (JP19/USP)
      D07230 Prednylidene (INN)
      D05729 Rimexolone (USP/INN)
      D03671 Deflazacort (USAN/INN)
      D03561 Cloprednol (USAN/INN)
      D06673 Meprednisone (USP/INN)
      D03594 Cortivazol (USAN)
      D11000 Vamorolone (USAN/INN)
      D00324 Flunisolide (JAN/USP)
      D04214 Flunisolide acetate (USAN)
      D01703 Ciclesonide (JAN/USAN/INN)
      D02289 Medrysone (USAN)
      D04244 Formocortal (USAN/INN)
      D08147 Loteprednol (INN)
      D01689 Loteprednol etabonate (JAN/USAN)
      D01434 Deprodone propionate (JAN)
      D01743 Halopredone acetate (JAN/USAN)
      D03691 Descinolone acetonide (USAN)
      D04227 Fluprednisolone (USAN/INN)
      D04228 Fluprednisolone valerate (USAN)
      D05194 Nivazol (USAN)
      D05603 Prednival (USAN)
      D05719 Resocortol butyrate (USAN)
      D06135 Ticabesone propionate (USAN)
      D06161 Tipredane (USAN)
      D06201 Tralonide (USAN/INN)
      D07814 Dichlorisone (INN)
      D07815 Dichlorisone acetate
      D07975 Flupamesone
      D08036 Halopredone (INN)
      D08429 Proligestone (INN)
      D08476 Resocortol (INN)
      D10136 Mapracorat (USAN)
      D10617 Dagrocorat (USAN/INN)
      D10634 Fosdagrocorat (USAN/INN)
      D11336 Relacorilant (USAN)
      D11665 Exicorilant (USAN/INN)
      D11667 Miricorilant (USAN/INN)
      D11937 Velsecorat (USAN/INN)
      D12638 Dazucorilant (USAN/INN)
    NR3C2 (MR) [HSA:4306] [KO:K08555]
      D00443 Spironolactone (JP19/USP/INN)
      D01943 Canrenoate potassium (USAN)
      D03363 Canrenone (USAN)
      D01115 Eplerenone (JP19/USAN/INN)
      D10633 Finerenone (JAN/USAN/INN)
      D00386 Triamterene (JP19/USP/INN)
      D03917 Drospirenone (JAN/USP/INN)
      D10528 Aldosterone (INN)
      D07967 Fludrocortisone (INN)
      D00986 Fludrocortisone acetate (JP19/USP)
      D07792 Desoxycortone (INN)
      D03698 Desoxycorticosterone acetate (USP)
      D03699 Desoxycorticosterone pivalate (USP)
      D03792 Dicirenone (USAN)
      D05020 Mexrenoate potassium (USAN)
      D05640 Prorenoate potassium (USAN/INN)
      D05912 Spiroxasone (USAN/INN)
      D10892 Esaxerenone (JAN/INN)
      D11667 Miricorilant (USAN/INN)
      D13184 Balcinrenone (JAN/USAN/INN)
    NR3C3 (PGR) [HSA:5241] [KO:K08556]
      D01414 Ethylestrenol (USAN/INN)
      D00182 Norethindrone (USP)
      D00953 Norethindrone acetate (USP)
      D08285 Norethisterone enantate
      D01580 Lynestrenol (JAN/USAN)
      D00950 Levonorgestrel (JAN/USP/INN)
      D05679 Quingestanol acetate (USAN)
      D08167 Megestrol (INN)
      D00952 Megestrol acetate (USP)
      D08166 Medroxyprogesterone (INN)
      D00951 Medroxyprogesterone acetate (JP19/USP)
      D07220 Norgestrienone (INN)
      D04104 Etonogestrel (USAN/INN)
      D02367 Desogestrel (USAN/INN)
      D03917 Drospirenone (JAN/USP/INN)
      D09567 Ulipristal (USAN/INN)
      D09687 Ulipristal acetate (JAN/USAN)
      D01159 Gestonorone caproate (JAN/USAN)
      D08052 Hydroxyprogesterone (INN)
      D00949 Hydroxyprogesterone caproate (JAN/USP/INN)
      D08053 Hydroxyprogesterone 17alfa-acetate
      D00066 Progesterone (JP19/USP/INN)
      D01217 Dydrogesterone (JP19/USP/INN)
      D04885 Medrogestone (USAN/INN)
      D07222 Nomegestrol (USAN/INN)
      D08281 Nomegestrol acetate (USAN)
      D07223 Demegestone (INN)
      D07670 Chlormadinone (INN)
      D01299 Chlormadinone acetate (JP19/USAN)
      D08431 Promegestone (INN)
      D03799 Dienogest (JAN/USAN/INN)
      D01374 Allylestrenol (JAN/INN)
      D07939 Etynodiol (INN)
      D01294 Ethynodiol diacetate (JAN/USP)
      D00289 Danazol (JP19/USP/INN)
      D00585 Mifepristone (JAN/USAN/INN)
      D00954 Norgestrel (JP19/USP/INN)
      D02840 Altrenogest (USAN/INN)
      D02881 Amadinone acetate (USAN)
      D02996 Asoprisnil (USAN/INN)
      D04315 Gestaclone (USAN/INN)
      D04316 Gestodene (USAN/INN)
      D05003 Methynodiol diacetate (USAN)
      D05009 Metogest (USAN/INN)
      D05205 Norelgestromin (USP/INN)
      D05207 Norethynodrel (USAN)
      D05209 Norgestimate (USP/INN)
      D05308 Oxogestone phenpropionate (USAN)
      D05680 Quingestrone (USAN/INN)
      D06003 Tanaproget (USAN/INN)
      D06145 Tigestol (USAN/INN)
      D06197 Tosagestin (USAN/INN)
      D06235 Trimegestone (USAN/INN)
      D07096 Aglepristone (INN)
      D07968 Flugestone (INN)
      D08429 Proligestone (INN)
      D09571 Onapristone (INN)
      D09972 Telapristone acetate (USAN)
      D10016 Lonaprisan (USAN/INN)
      D10986 Segesterone acetate (USAN)
      D10987 Segesterone (USAN/INN)
      D11181 Vilaprisan (JAN/USAN/INN)
    NR3C4 (AR) [HSA:367] [KO:K08557]
      D07456 Androstanolone (INN)
      D00444 Stanozolol (JAN/USP/INN)
      D00389 Metandienone (INN)
      D08193 Metenolone (INN)
      D01301 Methenolone enanthate (USAN)
      D01375 Methenolone acetate (USAN)
      D00490 Oxymetholone (JP19/USP/INN)
      D05674 Quinbolone (USAN/INN)
      D08409 Prasterone (USAN/INN)
      D01616 Sodium prasterone sulfate hydrate (JP19)
      D00462 Oxandrolone (JAN/USP/INN)
      D07127 Norethandrolone (INN)
      D08250 Nandrolone (INN)
      D00955 Nandrolone decanoate (JAN/USP)
      D00956 Nandrolone phenpropionate (USP)
      D01476 Nandrolone cyclohexylpropionate (JAN)
      D01737 Nandrolone furylpropionate (JAN)
      D05116 Nandrolone cyclotate (USAN)
      D08251 Nandrolone laurate
      D01149 Oxabolone cipionate (JAN/INN)

This hierarchy is Target-based Classification of Drugs.
KEGG BRITE hierarchy br08310
